Catecholamine Biosynthesis (SMP0000012, PW000017)

Organism: Homo sapiens
Category: Metabolite Pathway / Metabolic

Description:
The Catecholamine Biosynthesis pathway depicts the synthesis of catecholamine neurotransmitters. Catecholamines are chemical hormones released from the adrenal glands as a response to stress that activate the sympathetic nervous system. They are composed of a catechol group and are derived from amino acids. The commonly found catecholamines are epinephrine (adrenaline), norepinephrine (noradrenaline) and dopamine. They are synthesized in catecholaminergic neurons by four enzymes, beginning with tyrosine hydroxylase (TH), which generates L-DOPA from tyrosine. The L-DOPA is then converted to dopamine via aromatic L-amino acid decarboxylase (AADC), which becomes norepinephrine via dopamine beta-hydroxylase (DBH); and finally is converted to epinephrine via phenylethanolamine N-methyltransferase (PNMT).

Reactions:
1. Sapropterin + Oxygen + L-Tyrosine => L-Dopa + Dihydrobiopterin + Water; catalyst: Tyrosine 3-monooxygenase (TH); EC 1.14.16.2; in Cytosol
2. L-Dopa => Carbon dioxide + Dopamine; catalyst: Aromatic-L-amino-acid decarboxylase (DDC); EC 4.1.1.28; in Cytosol
3. Ascorbic acid + Oxygen + Dopamine => Norepinephrine + Dehydroascorbic acid + Water; in Cytosol
4. Norepinephrine + S-Adenosylmethionine => S-Adenosylhomocysteine + Epinephrine; catalyst: Phenylethanolamine N-methyltransferase (PNMT); EC 2.1.1.28; in Cytosol
5. Transport: Epinephrine => Epinephrine [Cytosol]
6. Transport: Epinephrine => Epinephrine

Linked pathways:
Sympathetic Nervous System via Epinephrine; Parasympathetic Nervous System via Epinephrine

Proteins:
Tyrosine 3-monooxygenase (TH, P07101); Phenylethanolamine N-methyltransferase (PNMT, P11086); Aromatic-L-amino-acid decarboxylase (DDC, P20711)

Metabolites:
Ascorbic acid; Carbon dioxide; Dehydroascorbic acid; Dihydrobiopterin; Dopamine; Epinephrine; L-Dopa; L-Tyrosine; Norepinephrine; Oxygen; S-Adenosylhomocysteine; S-Adenosylmethionine; Sapropterin; Water

References:
PMID 24925409, PMID 2887169, PMID 2882428, PMID 2888085, PMID 2590185, PMID 1612608, PMID 1540578, PMID 10490716, PMID 15164053, PMID 3443096, PMID 3372503, PMID 2835776